Organism: Homo sapiens
Source: HGNC, mainclass

Members (175):
ACAN, ADORA3, ALCAM, AMIGO1, AXL, BCAM, BCAN, BTN1A1, BTN2A1, BTN2A2, BTN3A1, BTN3A2, BTN3A3, BTNL10P, BTNL2, BTNL3, BTNL8, BTNL9, CADM1, CADM2, CADM3, CADM4, CD101, CD2, CD226, CD274, CD276, CD28, CD300A, CD300C, CD300E, CD300H, CD300LB, CD300LD, CD300LF, CD300LG, CD33, CD4, CD48, CD7, CD79A, CD79B, CD80, CD83, CD86, CD8A, CD8B, CD8B2, CEACAM1, CEACAM16
CEACAM18, CEACAM19, CEACAM21, CEACAM3, CEACAM4, CEACAM5, CEACAM6, CEACAM7, CEACAM8, CLMP, CRTAM, CTLA4, CXADR, DSCAM, DSCAML1, ERMAP, ESAM, F11R, FAM187A, FCAMR, FCMR, FLT1, GPA33, HAPLN1, HAPLN2, HAPLN3, HAPLN4, HAVCR1, HAVCR2, HEPACAM, HEPACAM2, HHLA2, ICOSLG, IGLON5, IGSF11, IGSF21, IGSF3, IGSF6, IGSF8, IGSF9B, JAM2, JAM3, JAML, KDR, LY6G6F, MCAM, MOG, MPZ, MPZL1, MPZL2
MPZL3, MXRA8, NCAN, NCR2, NCR3, NECTIN1, NECTIN2, NECTIN3, NECTIN4, NPHS1, PDCD1, PIGR, PILRA, PILRB, PSG1, PSG11, PSG2, PSG3, PSG4, PSG5, PSG6, PSG7, PSG8, PSG9, PTGFRN, PVR, SCN1B, SCN2B, SCN3B, SCN4B, SEMA3D, SIGLEC1, SIGLEC10, SIGLEC11, SIGLEC12, SIGLEC14, SIGLEC15, SIGLEC16, SIGLEC5, SIGLEC6, SIGLEC7, SIGLEC8, SIGLEC9, SIRPA, SIRPB1, SIRPB2, SIRPD, SIRPG, SLAMF6, SLAMF7
SLAMF9, TAPBPL, TIGIT, TIMD4, TMIGD2, TREM1, TREM2, TREML1, TREML2, TREML4, VCAN, VPREB1, VPREB3, VSIG1, VSIG10, VSIG2, VSIG4, VSIG8, VSIR, VSTM2A, VSTM2B, VSTM2L, VSTM4, VSTM5, VTCN1

Category: V-set domain containing